MNXR120941: reaction in the MetaNetX namespace

Reaction: (4R,5S)-dethiobiotin + S-adenosyl-L-methionine + a sulfurated [sulfur carrier] + 2 a reduced [2Fe-2S] ferredoxin = 5'-deoxyadenosine + 2 an oxidized [2Fe-2S] ferredoxin + 4,5-secobiotin + L-methionine + an unsulfurated [sulfur carrier]
Not balanced or not checked.
Compounds:
- (4R,5S)-dethiobiotin (MNXM1020; chebi:149473), C10H17N2O3, charge -1, SMILES C[C@@H]1NC(=O)N[C@@H]1CCCCCC(=O)[O-]
- S-adenosyl-L-methionine (MNXM1363767; chebi:59789), C15H23N6O5S, charge 1, SMILES C[S+](CC[C@H]([NH3+])C(=O)[O-])C[C@H]1O[C@@H](N2C=NC3=C2N=CN=C3N)[C@H](O)[C@@H]1O
- a sulfurated [sulfur carrier] (MNXM162398; metacycM:Sulfurated-Sulfur-Acceptors), H4S*, charge 0, SMILES [H]S[*]([H])([H])[H]
- a reduced [2Fe-2S] ferredoxin (MNXM21524; metacycM:Reduced-2Fe-2S-Ferredoxins), Fe2S2*8, charge 1, SMILES [*][*][Fe+2]1([*][*])[S-2][Fe+3]([*][*])([*][*])[S-2]1
- 5'-deoxyadenosine (MNXM1103313; chebi:17319), C10H13N5O3, charge 0, SMILES C[C@H]1O[C@@H](N2C=NC3=C2N=CN=C3N)[C@H](O)[C@@H]1O
- an oxidized [2Fe-2S] ferredoxin (MNXM20146; metacycM:Oxidized-2Fe-2S-Ferredoxins), Fe2S2*8, charge 2, SMILES [*][*][Fe+3]1([*][*])[S-2][Fe+3]([*][*])([*][*])[S-2]1
- 4,5-secobiotin (MNXM735361; metacycM:CPD-5662), C10H17N2O3S, charge -1, SMILES O=C([O-])CCCCCC1NC(=O)NC1CS
- L-methionine (MNXM738804; chebi:57844), C5H11NO2S, charge 0, SMILES CSCC[C@H]([NH3+])C(=O)[O-]
- an unsulfurated [sulfur carrier] (MNXM96151; metacycM:Unsulfurated-Sulfur-Acceptors), H4*, charge 0, SMILES [H][*]([H])([H])[H]

The same reaction in each source database:
- MetaCyc RXN-17472: S-adenosyl-L-methionine + a sulfurated [sulfur carrier] + dethiobiotin + 2 a reduced [2Fe-2S] ferredoxin + H+ => an unsulfurated [sulfur carrier] + 4,5-secobiotin + 5'-deoxyadenosine + L-methionine + 2 an oxidized [2Fe-2S] ferredoxin
- ModelSEED rxn42847: S-Adenosyl-L-methionine + H+ + Dethiobiotin + 2 Reduced-2Fe-2S-Ferredoxins + Sulfurated-Sulfur-Acceptors = L-Methionine + 5'-Deoxyadenosine + 9-mercaptodesthiobiotin + 2 Oxidized-2Fe-2S-Ferredoxins + Unsulfurated-Sulfur-Acceptors
